Lysine degradation

Organism: Neospora caninum Liverpool
Source: Library of Apicomplexan Metabolic Pathways (LAMP)

Toxoplasma gondii and Neospora caninum have saccharopine dehydrogenase which catalyse the degradation of lysine. This pathway also includes large number of genes coding histone-lysine N-methyltransferase which catalyses protein methylation and acylaminoacyl-peptidase, which hydrolyses trimethyl-lysine from protein.
List of genes annotated as tRNA-Lys in N. caninum genome

Sources and fates of metabolites:
- substrate Lysine, from Lysine biosynthesis
- product Saccharopine, used in Host?

Enzymes:
- Saccharopine dehydrogenase; EC Number: 1.5.1.7; Gene id: NCLIV_052240
- Histone-lysine N-methyltransferase; EC Number: 2.1.1.43; Gene id: NCLIV_001510
- Histone-lysine N-methyltransferase; EC Number: 2.1.1.43; Gene id: NCLIV_002210
- Histone-lysine N-methyltransferase; EC Number: 2.1.1.43; Gene id: NCLIV_011360
- Histone-lysine N-methyltransferase; EC Number: 2.1.1.43; Gene id: NCLIV_025110
- Histone-lysine N-methyltransferase; EC Number: 2.1.1.43; Gene id: NCLIV_028480
- Histone-lysine N-methyltransferase; EC Number: 2.1.1.43; Gene id: NCLIV_029100
- Histone-lysine N-methyltransferase; EC Number: 2.1.1.43; Gene id: NCLIV_040830
- Histone-lysine N-methyltransferase; EC Number: 2.1.1.43; Gene id: NCLIV_043370
- Histone-lysine N-methyltransferase; EC Number: 2.1.1.43; Gene id: NCLIV_046190
- Histone-lysine N-methyltransferase; EC Number: 2.1.1.43; Gene id: NCLIV_055430
- Histone-lysine N-methyltransferase; EC Number: 2.1.1.43; Gene id: NCLIV_060040
- Acylaminoacyl-peptidase; EC Number: 3.4.19.1; Gene id: NCLIV_063570
- Lysine-tRNA ligase; EC Number: 6.1.1.6; Gene id: NCLIV_012460
- Lysine-tRNA ligase; EC Number: 6.1.1.6; Gene id: NCLIV_019960
- other listed genes: NC_LIV_tRNA_070001, NC_LIV_tRNA_070002, NC_LIV_tRNA_070003
- other listed genes: NC_LIV_tRNA_100017, NC_LIV_tRNA_100018, NC_LIV_tRNA_120004
- other listed genes: NC_LIV_tRNA_130015, NC_LIV_tRNA_140007
